Organism: Homo sapiens
Source: CancerGeneCensus, tissue type

Members (60):
ACKR3, ALDH2, ASPSCR1, BUB1B, CAMTA1, CCNB1IP1, CDH11, CNBP, COL1A1, COL2A1, COX6C, CREB1, CREB3L1, CREB3L2, DCTN1, DDIT3, EBF1, EXT1, EXT2, FEV, FGFR4, FLI1, FLT4, FOXO1, H3-3A, HEY1, HMGA2, JAZF1, JUN, LHFPL6, MDM4, MYOD1, NCOA1, NFATC2, NR4A3, NUTM2B, NUTM2D, OMD, PATZ1, PAX3, PAX7, PDGFB, POU5F1, RAD51B, RANBP2, RECQL4, SDHAF2, SMARCB1, SS18, SS18L1
SSX1, SSX2, SSX4, SUZ12, TCF12, TEC, THRAP3, USP6, WWTR1, YWHAE

Category: M